Glucosyl-Cermaides (cpd27169) in ModelSEED biochemistry

formula C25H46NO8R, charge 0; SMILES *C(=O)N[C@@H](CO[C@@H]1O[C@H](CO)[C@@H](O)[C@H](O)[C@H]1O)[C@H](O)/C=C/CCCCCCCCCCCCC

MetaCyc Glucosyl-Cermaides

Formed in:
- Glucosyl-Ceramides <=> 2 H+ + Glucosyl-Cermaides (rxn21652)
Consumed in:
- H2O + Glucosyl-Cermaides <=> beta-D-Glucose + Ceramides (rxn19817, EC 3.2.1.45)
- UDP-galactose + Glucosyl-Cermaides <=> UDP + H+ + Lactosyl-Ceramides (rxn22401, EC 2.4.1.274)
- H2O + H+ + Glucosyl-Cermaides <=> D-Glucosylsphingosine + Fatty-Acids (rxn22786, EC 3.5.1.109)